Stx2 (MGI:MGI:108059)
GO-CAM causal activity model. Organism: Mus musculus.

Annotated activities:
- Stx2 acts causally upstream of or within cell differentiation (occurs in mural trophectoderm; results in acquisition of features of trophoblast cell) [PMID 15685636]
- Stx2 acts causally upstream of or within embryo implantation [PMID 15685636]
- Stx2 has protein binding [PMID 8774707]
Other statements:
- Stx2 (located in cell surface (part of metanephros)) [PMID 11702001]
- Stx2 (located in cell-cell junction (part of metanephros)) [PMID 11702001]
- Stx2 (located in cytoplasmic vesicle) [PMID 18321981]
- Stx2 (located in membrane raft (part of sperm)) [PMID 11784086]